EC 2.1.1.278: indole-3-acetate O-methyltransferase

Reaction catalysed:
- (indol-3-yl)acetate + S-adenosyl-L-methionine = methyl (indol-3-yl)acetate + S-adenosyl-L-homocysteine
Other names: IAA carboxylmethyltransferase
Comments:
- The enzyme is found in plants and is important for regulation of the plant hormone (indol-3-yl)acetate.
- The product, methyl (indol-3-yl)acetate is inactive as hormone.
- Formerly EC 2.1.1.n10.
Class: Transferases (EC 2.-.-.-) > Transferring one-carbon groups (EC 2.1.-.-) > Methyltransferases (EC 2.1.1.-)
Rhea reactions: (indol-3-yl)acetate + S-adenosyl-L-methionine = methyl (indol-3-yl)acetate + S-adenosyl-L-homocysteine (RHEA:36131)
Cofactors recorded on its proteins: Mg(2+) (2)

Swiss-Prot proteins (2 in 2 organisms):
- Arabidopsis thaliana (Mouse-ear cress): IAMT1 (Q9FLN8)
- Oryza sativa subsp. japonica (Rice): IAMT1 (Q0J998)
